Organism: Bos taurus
Type: enzyme
EC: 1.14.19.1
General function: Energy production and conversion
Specific function: Stearyl-CoA desaturase that utilizes O(2) and electrons from reduced cytochrome b5 to introduce the first double bond into saturated fatty acyl-CoA substrates. Catalyzes the insertion of a cis double bond at the delta-9 position into fatty acyl-CoA substrates including palmitoyl-CoA and stearoyl-CoA. Gives rise to a mixture of 16:1 and 18:1 unsaturated fatty acids.

Associated metabolites:
Stearoyl-CoA; Oleoyl-CoA

Protein: Stearoyl-CoA desaturase 5 (gene SCD5, UniProt Q2KIA4, BMDBP00829)